Curated chemical-gene interactions, Comparative Toxicogenomics Database
Organism: Homo sapiens

The compound analog binds to protein:
- SERPINA7, TTR (PMID 20804816)

Interactions in context:
- the compound analog binds to and results in increased activity of ESR1 protein (PMID 23603053)

Compound: dibromodiphenyl ether (MeSH C558403)
